Reaction: S-adenosyl-L-homocysteine (MNXM1102167) + H(+) (MNXM1) + 1D-4-O-methyl-myo-inositol (MNXM733521) = myo-inositol (MNXM1105941) + S-adenosyl-L-methionine (MNXM1363767)
Mass and charge balanced.
Compounds:
- S-adenosyl-L-homocysteine (MNXM1102167; chebi:57856), C14H20N6O5S, charge 0, SMILES NC1=NC=NC2=C1N=CN2[C@@H]1O[C@H](CSCC[C@H]([NH3+])C(=O)[O-])[C@@H](O)[C@H]1O
- H(+) (MNXM1; mnx:PROTON), H, charge 1, SMILES [H+]
- 1D-4-O-methyl-myo-inositol (MNXM733521; chebi:18266), C7H14O6, charge 0, SMILES CO[C@H]1[C@H](O)[C@@H](O)[C@H](O)[C@H](O)[C@@H]1O
- myo-inositol (MNXM1105941; chebi:17268), C6H12O6, charge 0, SMILES O[C@H]1[C@H](O)[C@@H](O)[C@H](O)[C@@H](O)[C@H]1O
- S-adenosyl-L-methionine (MNXM1363767; chebi:59789), C15H23N6O5S, charge 1, SMILES C[S+](CC[C@H]([NH3+])C(=O)[O-])C[C@H]1O[C@@H](N2C=NC3=C2N=CN=C3N)[C@H](O)[C@@H]1O

The same reaction in each source database:
- KEGG: S-Adenosyl-L-methionine + myo-Inositol <=> S-Adenosyl-L-homocysteine + 4-O-Methyl-myo-inositol
- MetaCyc: S-adenosyl-L-methionine + myo-inositol => H+ + S-adenosyl-L-homocysteine + D-ononitol
- Rhea: myo-inositol + S-adenosyl-L-methionine = 1D-4-O-methyl-myo-inositol + S-adenosyl-L-homocysteine + H(+)
- ModelSEED: S-Adenosyl-L-methionine + L-Inositol = S-Adenosyl-homocysteine + H+ + 4-O-Methyl-myo-inositol

Names: S-adenosyl-L-methionine:1D-myo-inositol 4-methyltransferase; R01190; S-Adenosyl-L-methionine:myo-inositol 4-O-methyltransferase; S-adenosyl-L-methionine:myo-inositol 4-O-methyltransferase; inositol 4-methyltransferase; myo-inositol 4-O-methyltransferase; myo-inositol 6-O-methyltransferase
EC numbers: 2.1.1.129 (inositol 4-methyltransferase)
Source identifiers: KEGG R01190, MetaCyc 2.1.1.129-RXN, Rhea 23248, ModelSEED rxn00886
MetaNetX MNXR147182
